Candidate Homo sapiens genes, from OCR of the figure and alias matching: BAX, STAT3, TIMP2, JAK2, NDUFA13, MTOR, NOS2, CD47, BTLA, EGFR, CD4
Candidate Mus musculus genes, from OCR of the figure and alias matching: Bax, Stat3, di, Jak2, te, Mtor, Hif1a, Nos2, Cd47, Btla, Egfr, Cd4

Caption: Diverse roles of the immune checkpoint in tumor cells that drive to the stimulation or inhibition of metastasis. Inhibitory immune checkpoints including PD-1, B7-H7, TIM-3, PI3Kγ, CD73, and CD 47 play monumental roles during metastasis; these immune checkpoints employ diverse mechanisms such as IL-8 formation, EMT stimulation, and T cell deterioration. B7-H7 and CD73 induce their promoting role through IL-8 formation during metastasis and the common mechanism of CD73 and A2AR is PI3K/AKT signaling pathway to induce metastasis. The expression of inhibitory immune checkpoints such as CTLA-4, BTLA, and A2AR on tumor cells can promote metastasis while, CD40 expression which is a costimulatory immune checkpoint cripple metastasis via affecting the NK and T cells functions and the synthesis of cytokines
Paper: Varied functions of immune checkpoints during cancer metastasis. Ali Safarzadeh, et al. Cancer Immunol Immunother. 2021;70(3):569-588. PMC7907026, F2
Pathway figure: Diverse roles of the immune checkpoint in tumor cells that drive to the stimulation or inhibition of metastasis
